Regulator: HAUS6
Type: protein
Organism: Homo sapiens
Identifier: Q7Z4H7
Protein name: HAUS augmin-like complex subunit 6

Targets:
HAUS6 up-regulates Microtubule_polimerization (phenotype) (indirect). PMID 19029337
HAUS6 up-regulates the activity of NEDD1 by binding. PMID 19029337
HAUS6 is a component of HAUS complex (complex). PMID 19369198